RHEA:41392: 2-(5Z,8Z,11Z,14Z)-eicosatetraenoyl-sn-glycero-3-phosphocholine + H2O = 2-(5Z,8Z,11Z,14Z-eicosatetraenoyl)-sn-glycero-3-phosphate + choline + H(+)

Left side:
- 2-(5Z,8Z,11Z,14Z)-eicosatetraenoyl-sn-glycero-3-phosphocholine [2-arachidonoyl-sn-glycero-3-phosphocholine]: CHEBI:76079; formula C28H50NO7P, charge 0; SMILES CCCCC/C=C\C/C=C\C/C=C\C/C=C\CCCC(=O)O[C@H](CO)COP(=O)([O-])OCC[N+](C)(C)C
- H2O [water]: CHEBI:15377; formula H2O, charge 0; SMILES O
Right side:
- 2-(5Z,8Z,11Z,14Z-eicosatetraenoyl)-sn-glycero-3-phosphate [2-arachidonoyl-sn-glycero-3-phosphate(2−)]: CHEBI:78209; formula C23H37O7P, charge -2; SMILES CCCCC/C=C\C/C=C\C/C=C\C/C=C\CCCC(=O)O[C@H](CO)COP(=O)([O-])[O-]
- choline: CHEBI:15354; formula C5H14NO, charge 1; SMILES C[N+](C)(C)CCO
- H(+) [hydron]: CHEBI:15378; formula H, charge 1; SMILES [H+]
Reaction SMILES (left to right): CCCCC/C=C\C/C=C\C/C=C\C/C=C\CCCC(=O)O[C@H](CO)COP(=O)([O-])OCC[N+](C)(C)C.[H]O[H]>>CCCCC/C=C\C/C=C\C/C=C\C/C=C\CCCC(=O)O[C@H](CO)COP(=O)([O-])[O-].C[N+](C)(C)CCO.[H+]
Status: approved, chemically balanced.

Literature: PMID:12176993
